EC 3.6.1.1: inorganic diphosphatase (BRENDA) (part 11 of 17)
Reaction: diphosphate + H2O = 2 phosphate

Source tissue:
- PfPPase is a cytosolic enzyme whose gene expression is upregulated during parasite asexual stages. Its expression increased relative to ring stage, during late trophozoite/early schizont and reduced again when schizonts mature. Protein expression occurs during all three stages but with higher expression during the trophozoite stage; Plasmodium falciparum [Jamwal 2017]
- at various stages of development, the stages included were embryonated eggs, infective L3, lung-stage L3, lung-stage L3 that were further cultured in vitro for 5 days and removed after they had started molting to L4, this stage contained a mixed population of L3 and L4, and adult gravid female worms, highest activity at lung stage L3 cultured for 5 days, overview; Ascaris suum [Islam 2005]
- distribution of expression of isozymes during development in different tissues, overview; Arabidopsis thaliana [Navarro-De la Sancha 2007]
- expression can be detected from larval stages through adult stages; Caenorhabditis elegans [Ko 2007]
- inorganic pyrophosphatases (PPases) are present in all cell types; Streptococcus gordonii, Bacillus subtilis, Staphylococcus aureus, Clostridium perfringens, Desulfitobacterium hafniense, Streptococcus agalactiae, Papaver rhoeas [Baykov 2017]
- isozyme tissue expression pattern, isozyme PPase1 is ubiquitously expressed in human tissue, overview; Homo sapiens [Curbo 2006]
- isozyme tissue expression pattern, isozyme PPase2 is ubiquitously expressed in human tissue, overview; Homo sapiens [Curbo 2006]
- no expression of the enzyme in fibroblasts, endothelial cells, and adipocytes within the stroma in thyroid tissues, overview; Homo sapiens [Koike 2006]
- quantitative RT-PCR expression analysis shows that MdPPa has significantly higher expression in pollen grains and pollen tubes than in other tissues; Malus domestica [Li 2018]
- tissue expression pattern by quantitative RT-PCR, overview; Phaseolus vulgaris [Hernandez-Domiguez 2012]
- astroblast (clonal line NN, cell culture); Cricetinae [Stefanovic 1976]
- bone; Rattus norvegicus [Ohata 1971]
- brain; Sus scrofa, Rattus norvegicus [Hachimori 1983, Panda 2007a]
- cell suspension culture; Catharanthus roseus, Malus domestica [Ohnishi 2006, Dong 2011]
- cerebellum; Gallus gallus [Tezuka 2015]
- coelomocyte; Caenorhabditis elegans [Ko 2007]
- cotyledon; Arabidopsis thaliana [Asaoka 2019]
- embryo; Gallus gallus [Tezuka 2015]
- embryo (dry, non-dormant); Hordeum vulgare subsp. vulgare [Visser 1998]
- epimastigote; Trypanosoma cruzi [Galizzi 2013]
- erythrocyte; Homo sapiens [Thuillier 1978]
- fibroblast (cell culture); Mus sp. [Reichert 1974]
- flower; Vitis vinifera, Malus domestica, Papaver rhoeas [Venter 2006, Dong 2011, Baykov 2017]
- follicular adenoma cell; Homo sapiens [Koike 2006]
- fruit (grape berries, at two different stages of ripening, 26 and 105 days after anthesis, respectively); Vitis vinifera [Venter 2006]
- fruit (young and mature); Malus domestica [Dong 2011]
- guard cell; Arabidopsis thaliana [Asaoka 2019]
- heart; Rattus norvegicus [Panda 2007a]
- heart (high expression level of isozyme PPase2); Homo sapiens [Curbo 2006]
- heart (higher expression level of isozyme PPase1); Homo sapiens [Curbo 2006]
- hypodermis (lung-stage larvae); Ascaris suum [Islam 2005]
- intestine (PYP-1 is required for larval development and intestinal function, overview); Caenorhabditis elegans [Ko 2007]
- kidney; Rattus norvegicus [Panda 2007a]
- kidney (high expression level of isozyme PPase2); Homo sapiens [Curbo 2006]
- kidney (higher expression level of isozyme PPase1); Homo sapiens [Curbo 2006]
- larva (PYP-1 is required for larval development and intestinal function, overview); Caenorhabditis elegans [Ko 2007]
- leaf; Sorghum bicolor, Aranda Christine, Amaranthus blitum, Zea mays, Spinacia oleracea, Saccharum officinarum, Vitis vinifera, Phaseolus vulgaris, Arabidopsis thaliana [Krishnan 1988, Ho 1985, Mukherjee 1982, Rip 1971, Jiang 1997, Pwee 1995, Venter 2006, Hernandez-Domiguez 2012, Asaoka 2019]
- leaf (young and mature); Malus domestica [Dong 2011]
- liver; Rattus norvegicus, Bos taurus, Mus musculus [Yoshida 1982, Hiraishi 1997, Dubnova 1992, Zyryanov 2002, Panda 2007b, Kharbhih 2014]
- liver (high activity in liver, age-dependent differential expression and activity, liver of 24 months-old rats has a 2fold more activity than the adult 4-months-old one, overview); Rattus norvegicus [Panda 2007a]
- liver (high expression level of isozyme PPase2); Homo sapiens [Curbo 2006]
- liver (higher expression level of isozyme PPase1); Homo sapiens [Curbo 2006]
- MCF-7 cell; Homo sapiens [Mishra 2015]
- Morris hepatoma 3924A cell; Rattus norvegicus [Yoshida 1982]
- muscle; Rattus norvegicus, Hypophthalmichthys nobilis [Panda 2007a, Gao 2008]
- mycelium; Kitasatospora aureofaciens [Curdova 1982]
- nasopharynx carcinoma cell (cell culture); Homo sapiens [Reichert 1974]
- nervous system (nerve cords and sensory neurons); Caenorhabditis elegans [Ko 2007]
- neuroblast (clonal line N18, cell culture); Cricetinae [Stefanovic 1976]
- oviductal fluid; Sus scrofa [Yi 2012]
- papillary thyroid cancer cell; Homo sapiens [Koike 2006]
- pericarp; Capsicum annuum [Mortain-Bertrand 1992]
- pollen (hydrated, specific for, high activity); Papaver rhoeas [de Graaf 2006]
- pollen (pollen grains and pollen tubes); Malus domestica [Li 2018]
- promastigote; Trypanosoma cruzi [Galizzi 2013]
- prostate gland; Rattus norvegicus [Panda 2007b]
- root; Vitis vinifera, Phaseolus vulgaris [Venter 2006, Hernandez-Domiguez 2012]
- root (mRNA present in this tissue); Hordeum vulgare subsp. vulgare [Visser 1998]
- root (young); Malus domestica [Dong 2011]
- scapula; Sus scrofa [Felix 1975]
- schizont; Plasmodium falciparum [Jamwal 2017]
- seed; Malus domestica [Dong 2011]
- seed germinating, presence of Mg2+ ions in the germination medium markedly shortens time for the attainment of the diphosphatase maximum activity, overview; Gossypium hirsutum [Beknazarov 2006]
- seedling; Arabidopsis thaliana [Asaoka 2019]
- seedling (the activity of inorganic diphosphatase reaches its maximum 1 day after the beginning of seed bud development, and begins to decrease after 2 days with 34% of its maximum value after 3 days of seed bud development); Gossypium hirsutum [Beknazarov 2007]
- seminal plasma; Sus scrofa [Yi 2012]
- serum; Homo sapiens [Hu 2019]
- shoot (in vitro shoot cultures); Malus domestica [Dong 2011]
- shoot (mRNA present in this tissue); Hordeum vulgare subsp. vulgare [Visser 1998]
- skeletal muscle; Oryctolagus cuniculus, Rattus norvegicus [Morita 1985, Morita 1978, Panda 2007a]
- skeletal muscle (high expression level of isozyme PPase2); Homo sapiens [Curbo 2006]
- skeletal muscle (higher expression level of isozyme PPase1); Homo sapiens [Curbo 2006]
- spermatid; Sus scrofa [Yi 2012]
- spermatozoon; Homo sapiens, Mus musculus, Bos taurus [Yi 2012]
- spermatozoon (in postacrosomal sheath and connecting piece of spermatozoa); Sus scrofa [Yi 2012]
- spleen; Rattus norvegicus [Panda 2007a]
- spore; Bacillus subtilis, Priestia megaterium [Tono 1967a, Tono 1967b]
- stem; Phaseolus vulgaris [Hernandez-Domiguez 2012]
- stem (young); Malus domestica [Dong 2011]
- thyrocyte (nuclear expression is lost in cultured cells, while the cytosolic expression is retained); Homo sapiens [Koike 2006]
- trophozoite; Plasmodium falciparum [Jamwal 2017]
- trypomastigote; Trypanosoma cruzi [Galizzi 2013]

Post-translational modification:
- phosphoprotein (phosphorylation of the Family I PPase from the flowering plant, Papaver rhoeas, suppresses PPase activity and is a key event in preventing self-fertilization); Papaver rhoeas [Baykov 2017]
- phosphoprotein (the canonical Family II PPase of Streptococcus agalactiae is reversibly phosphorylated by endogenous Stk1/Stp1 protein kinase/phosphatase producing effects on cell behavior); Streptococcus agalactiae [Baykov 2017]
- phosphoprotein (the enzyme is inhibited by in vitro phosphorylation, self-incompatibility induces Ca21-dependent phosphorylation of p26.1); Papaver rhoeas [de Graaf 2006]
- phosphoprotein (the enzyme is probably phosphorylated at Ser150 and Ser296 near the active site, and at Ser194 and Ser195 near the hinge region); Streptococcus agalactiae [Rantanen 2007]
- phosphoprotein (the enzyme shares the catalytic mechanism of the HAD superfamily including a phosphorylated enzyme intermediate); Arabidopsis thaliana [May 2011]
- proteolytic modification (PPase2 contains a mitochondrial import siganl sequence); Homo sapiens [Curbo 2006]
- proteolytic modification (the N-terminal peptide is autocatalytically cleaved); Medicago truncatula [Grzechowiak 2019]
- proteolytic modification (the N-terminal peptide is autocatalytically cleaved, presence of three N-terminal variants, truncated at Leu23, Ser25 and Leu26. The growth of AtPPA1 crystal iis strongly correlated with the progression of proteolysis); Arabidopsis thaliana [Grzechowiak 2019]
- proteolytic modification (the chloroplast isozyme I contains a precursor sequence, the recombinant enzyme is processed in bacterial cells); Chlamydomonas reinhardtii [Gomez-Garcia 2006]

Variants:
- MdVHP1 overexpression in apple shoot culture, phenotypes, overview; Malus domestica [Dong 2011]
- OVP1 overexpression in rice seedlings, phenotypes, overview; Oryza sativa [Zhang 2011]
- PPase gene silencing by RNA interference, RNAi-mediated gene disruption suppressed native protein expression and mRNA levels in worm lung-stage larvae, recombinant AsPPase-immunized mice are protected from migration of challenge Ascaris suum larvae through the lungs; Ascaris suum [Islam 2005]
- construction and analysis of the pGC1::IPP1 line, in which the soluble-type yeast PPase inorganic pyrophosphatase (IPP1) is specifically expressed in Arabidopsis thaliana guard cells in the H+-PPase loss-of-function mutant fugu5 background. pGC1::IPP1/fugu5-1 displays typical oblong cotyledons reminiscent of fugu5 mutants, but recombinant expression of IPP1 in the guard cells of the pGC1::IPP1/fugu5-1 lines does not affect the palisade cell phenotype. Effect of pGC1::IPP1 expression on palisade tissue development and hypocotyl elongation, overview; Saccharomyces cerevisiae [Asaoka 2019]
- construction of a modified variant of wild type PPase with a derivative of ATP chemically attached to the amino group of Lys146; Escherichia coli [Rodina 2007a]
- construction of an N-truncated variant of AtPPA1 with residues 1-29 deleted (DELTA(1-29)) produced using construct pMCSG48-AtPPA1-DELTA(1-29); Arabidopsis thaliana [Grzechowiak 2019]
- construction of several deletion and insertion mutants, overview, mutants with altered interdomain region display 2-265fold decreased catalytic efficiency, overview; Streptococcus gordonii [Ilias 2006]
- construction of the truncated version of MtPPA1-DELTA(1-30), which is not possible to express; Medicago truncatula [Grzechowiak 2019]
- construction of the vacuolar H+-translocating pyrophosphatase (H+-PPase) loss-of-function fugu5 mutant that is susceptible to drought and displays pleotropic postgerminative growth defects due to excess diphosphate. Specific removal of PPi from a fugu5 mutant background (i.e. in the pAVP1::IPP1 transgenic line) rescues all recognized developmental defects and vigorously enhances growth. The GC1 promoter is properly expressed in guard cells in the fugu5-1 background. Construction and phenotypic analyses of the pGC1::IPP1 line in the fugu5-1 background expressing the soluble PPase from Saccharomyces cerevisiae strain 288c. pGC1::IPP1/fugu5-1 displays typical oblong cotyledons reminiscent of fugu5 mutants, but expression of IPP1 in the guard cells of the pGC1::IPP1/fugu5-1 lines does not affect the palisade cell phenotype, phenotypes, overview; Arabidopsis thaliana [Asaoka 2019]
- immobilization of the purified enzyme on hydrophobic supports polycephamide and lysopolycephamide allows preservation of 24.2% and 17.3% of the starting catalytic activities with activity of imMobilized enzymes per gram support of 507 and 285 U/g, respectively; Gossypium hirsutum [Beknazarov 2007]
- isolated soluble inorganic diphosphatase gene ThPP1 from Thellungiella halophila is transformed this gene into the Oryza sativa subsp. japonica cv. Kitaake to investigate the functional roles of the ThPP1 gene under saline-alkali stresses. Two independent transgenic lines of T3 generation are subjected to the alkali stress by NaHCO3 and Na2CO3, then the profiles of physiological changes and the transcriptome-based differentially expressions in the transgenic rice are evaluated. Rice transcriptome sequencing, phenotypes, overview. The transgenic rice shows beneficial physiological changes under alkali stress. The accumulations of sucrose and starch in the leaves of the transgenic lines are significantly higher than those of the wild-type rice plants; Eutrema halophilum [He 2017]
- isolation of pyp-1 deletion mutant, a constructed null mutant of pyp-1 reveals a developmental arrest at early larval stages and exhibits gross defects in intestinal morphology and function, phenotype, overview; Caenorhabditis elegans [Ko 2007]
- knockdown of Tc-SPPase in the genome of Tribolium castaneum via pRNAi. Injection of Tc-sPPase dsRNA completely inhibits its expression when compared to the control, confirming that Tc-sPPase transcription is largely reduced; Tribolium castaneum [Mirra 2019]
- metabolic profiling, sugar content of transgenic Arabidopsis thaliana plants expressing the Escherichia coli enzyme, the level of free phosphate in the leaves of transgenic plants is increased 2-3fold, and the UDP-glucose level is increased 2-6fold, but neither sucrose nor glucose levels as well as triphosphate level are unaltered, the photosynthetic activity of the mutants is reduced by 20-40% due to phosphate accumulation, overview; Escherichia coli [Lee 2005]
- naturally occuring ehPPase mutant containing an inherent mutation in an otherwise conserved asparagine residue in a loop near the active site exhibits noncooperative hydrolysis kinetics; Ethanoligenens harbinense, Desulfitobacterium hafniense [Anashkin 2016]
- no mutations of isozyme PPase2 are involved in the human disease mictochondrial DNA depletion syndrome, MDS; Homo sapiens [Curbo 2006]
- several mutants described that have minor effects on the binding of metal ions or diphosphate; Escherichia coli [Hyytiae 2001]
- A226S (site-directed mutagenesis, the mutant shows slightly reduced activity compared to the wild-type enzyme); Vigna radiata [Van 2005]
- A238S (site-directed mutagenesis, the mutant shows reduced activity compared to the wild-type enzyme); Vigna radiata [Van 2005]
- C16S (site-directed mutagenesis, the mutant shows a loss of 50% activity and a reduction in sensitivity to reductants and oxidized glutathione compared to the wild-type enzyme. In addition, the replacement causes a considerable disruption in thermostability, C16S substitution destabilizes PPase through impairing trimer-trimer interactions); Helicobacter pylori [Lee 2007]
- D102N (site-directed mutagenesis, the active site residue mutation does only marginally influence the pH-dependence of fluoride inhibition); Escherichia coli [Samygina 2007]
- D102V (large decrease in metal binding affinity); Escherichia coli [Hyytiae 2001]
- D103N (site-directed mutagenesis); Arabidopsis thaliana, Medicago truncatula [Grzechowiak 2019]
- D115E (site-directed mutagenesis, the mutation affects metal binding and the hydrogen bonding network in the active, in contrary to the wild-type enzyme, the mutant shows an open conformation variant of the hitherto unobserved two-phosphate and two bridging water active site, crystal structure determination with bound phosphate and Mg2+, and comparison to the wild-type enzyme structure); Saccharomyces cerevisiae [Oksanen 2007]
- D117E (site-directed mutagenesis, crystal structure determination with bound phosphate and Mg2+, and comparison to the wild-type enzyme structure); Saccharomyces cerevisiae [Oksanen 2007]
- D11N (site-directed mutagenesis, inactive mutant); Bacteroides thetaiotaomicron [Huang 2011]
- D120E (site-directed mutagenesis, crystal structure determination with bound phosphate and Mg2+, and comparison to the wild-type enzyme structure); Saccharomyces cerevisiae [Oksanen 2007]
- D120N (site-directed mutagenesis, crystal structure determination with bound phosphate and Mg2+, and comparison to the wild-type enzyme structure); Saccharomyces cerevisiae [Oksanen 2007]
- D135N (site-directed mutagenesis); Arabidopsis thaliana, Medicago truncatula [Grzechowiak 2019]
- D13A (site-directed mutagenesis, inactive mutant); Bacteroides thetaiotaomicron [Huang 2011]
- D13N (site-directed mutagenesis, inactive mutant); Bacteroides thetaiotaomicron [Huang 2011]
- D152E (site-directed mutagenesis, crystal structure determination with bound phosphate and Mg2+, and comparison to the wild-type enzyme structure); Saccharomyces cerevisiae [Oksanen 2007]
- D169A (mutant enzyme shows 1.8% of wild-type pyrophosphatase activity); Sulfurisphaera tokodaii [Manabe 2011]
- D190A (the Na+ dose dependency of the D190A variant closely resembles that of the wild-type enzyme); Thermotoga maritima [Belogurov 2005]
- D198N (site-directed mutagenesis, the mutant shows 5fold reduced kcat compared to wild-type); Plasmodium falciparum [Jamwal 2017]
- D19A (site-directed mutagenesis); Arabidopsis thaliana [May 2011]
- D203N (site-directed mutagenesis, the mutant shows 600fold reduced activity compared to wild-type); Plasmodium falciparum [Jamwal 2017]
- D235N (site-directed mutagenesis, the mutant shows 6fold reduced kcat compared to wild-type); Plasmodium falciparum [Jamwal 2017]
- D26A (site-directed mutagenesis, the mutant does not obey Michaelis-Menten kinetics); Escherichia coli [Vainonen 2005]
- D26A (site-directed mutagenesis, the mutant shows a decrease in affinity to the effector site and, as a consequence, kinetics of substrate hydrolysis that do not obey the Michaelis-Menten equation); Escherichia coli [Sitnik 2007]
- D42E (site-directed mutagenesis, the mutant shows a decrease in affinity to the effector site and, as a consequence, kinetics of substrate hydrolysis that do not obey the Michaelis-Menten equation); Escherichia coli [Sitnik 2007]
- D54N (site-directed mutagenesis, the mutant behaves similar to the wild-type enzyme); Mycobacterium tuberculosis [Pratt 2015]
- D57N (site-directed mutagenesis, the mutant shows reduced activity and altered kinetics compared to wild-type); Mycobacterium tuberculosis [Pratt 2015]
- D65E (large decrease in metal binding affinity); Escherichia coli [Hyytiae 2001]
- D65N (site-directed mutagenesis, the active site residue mutation does only marginally influence the pH-dependence of fluoride inhibition); Escherichia coli [Samygina 2007]
- D67N (site-directed mutagenesis, the active site residue mutation does only marginally influence the pH-dependence of fluoride inhibition); Escherichia coli [Samygina 2007]
- D69G (site-directed mutagenesis, inactive mutant); Helicobacter pylori [Lee 2007]
- D703N (the variant exhibits a much lower slope on the rate vs [Na+] plot than the wild-type enzyme at all of the K+ concentrations examined); Thermotoga maritima [Belogurov 2005]
- D70E (strongly decreased affinity for diphosphate); Escherichia coli [Hyytiae 2001]
- D70N (site-directed mutagenesis, the active site residue mutation does only marginally influence the pH-dependence of fluoride inhibition); Escherichia coli [Samygina 2007]
- D89N (site-directed mutagenesis, the mutant shows reduced activity and altered kinetics compared to wild-type); Mycobacterium tuberculosis [Pratt 2015]
- D97E (decreased pH-independence rates of diphosphate hydrolysis and resynthesis, destabilized EMg2(Mgdiphosphate)2 complex, raised pKa, Mg2+ binding changed); Escherichia coli [Volk 1995]
- D97E (increases affinity for diphosphate); Escherichia coli [Hyytiae 2001]
- D98N (site-directed mutagenesis); Arabidopsis thaliana, Medicago truncatula [Grzechowiak 2019]
- E145Q (easy formation of dimers with 5% of activity of the corresponding hexamer, 5fold increase of Kd for Mg2+ at site 2, no inhibition with high concentrations of Mg2+); Escherichia coli [Vainonen 2003]
- E145Q (site-directed mutagenesis, about 80% reduced activity and altered kinetic properties compared to the wild-type enzyme); Escherichia coli [Vainonen 2005]
- E20D (large decrease in metal binding affinity); Escherichia coli [Hyytiae 2001]
- E20D (lower specific activity); Escherichia coli [Volk 1995]
- E20D (strongly decreased affinity for diphosphate); Escherichia coli [Hyytiae 2001]
- E225A (site-directed mutagenesis, the mutant shows reduced activity compared to the wild-type enzyme); Vigna radiata [Van 2005]
- E31A (site-directed mutagenesis, the mutant shows a decrease in affinity to the effector site and, as a consequence, kinetics of substrate hydrolysis that do not obey the Michaelis-Menten equation); Escherichia coli [Sitnik 2007]
- E31D (increased metal binding affinity); Escherichia coli [Hyytiae 2001]
- E31D (strongly decreased affinity for diphosphate); Escherichia coli [Hyytiae 2001]
- E41Q/E42Q (significant decrease in the nucleoside triphosphate pyrophosphohydrolase activity and concomitant increases in the pyrophosphatase activity); Thermotoga maritima [Zhang 2003]

References:
[Krishnan 1988] Krishnan, V.A.; Gnanam, A. Properties and regulation of Mg2+-dependent chloroplast inorganic pyrophosphatase from Sorghum vulgare leaves (1988), Arch. Biochem. Biophys., 260, 277-284.
[Ho 1985] Ho, K.K.; Khos, K.L. Alkaline inorganic pyrophosphatase from orchid leaves (1985), Phytochemistry, 24, 2529-2532.
[Morita 1985] Morita, J.; Yasui, T. Subcellular localization of inorganic pyrophosphatases in rabbit skeletal muscle and some properties of a microsomal acid pyrophosphatase (1985), Agric. Biol. Chem., 49, 1397-1403.
[Hachimori 1983] Hachimori, A.; Fujii, T.; Ohki, K.; IIisuka, E. Purification and properties of inorganic pyrophosphatase from porcine brain (1983), J. Biochem., 93, 257-264.
[Mukherjee 1982] Mukherjee, J.J.; Pal, P.R. Distribution of alkaline inorganic pyrophosphatase in leaves of different families of plants and partial characterization of the enzyme from Amaranthus blitum L. (1982), Agric. Biol. Chem., 46, 2735-2740.
[Curdova 1982] Curdova, E.; Jechova, V.; Hostalek, Z. Properties of apyrase and inorganic pyrophosphatase in Streptomyces aureofaciens (1982), Folia Microbiol. (Praha), 27, 159-166.
[Yoshida 1982] Yoshida, C.; Shah, H.; Weinhouse, S. Purification and properties of inorganic pyrophosphatase of rat liver and hepatoma 3924A (1982), Cancer Res., 42, 3526-3531.
[Thuillier 1978] Thuillier, L. Purification and kinetic properties of human erythrocyte Mg2+-dependent inorganic pyrophosphatase (1978), Biochim. Biophys. Acta, 524, 198-206.
[Morita 1978] Morita, J.; Yasui, T. Purification and some properties of a neutral muscle pyrophosphatase (1978), J. Biochem., 83, 719-726.
[Stefanovic 1976] Stefanovic, V.; Mandel, P.; Rosenberg, A. Properties of ecto-(inoganic) pyrophosphatase of nervous system cells in culture. Activation upon partial release of sialic acid from the cell surface (1976), J. Biol. Chem., 251, 493-497.
[Felix 1975] Felix, R.; Fleisch, H. Properties of inorganic pyrophosphatase of pig scapula cartilage (1975), Biochem. J., 147, 111-118.
[Reichert 1974] Reichert, W.H.; Lauter, C.J.; Trams, E.G. Inorganic pyrophosphatase in cultured cells (1974), Biochim. Biophys. Acta, 370, 556-563.
[Ohata 1971] Ohata, M.; Orimo, H.; Fujita, T.; Yoshikawa, M. Properties of rat bone inorganic pyrophosphatase studied by means of 32 P-radioassay (1971), J. Biochem., 70, 1003-1010.
[Rip 1971] Rip, J.W.; Rauser, W.E. Partial purification and some properties of alkaline inorganic pyrophosphatase from Zea mays leaves (1971), Phytochemistry, 10, 2615-2619.
[Tono 1967a] Tono, H.; Kornberg, A. Biochemical studies of bacterial sporulation. III. Inorganic pyrophosphatase of vegetative cells and spores of Bacillus subtilis (1967), J. Biol. Chem., 242, 2375.
[Tono 1967b] Tono, H.; Kornberg, A. Biochemical studies of bacterial sporulation. IV. Inorganic pyrophosphatase of vegetative cells and spores of Bacillus megaterium (1967), J. Bacteriol., 93, 1819.
[Visser 1998] Visser, K.; Heimovaara-Dijkstra, S.; Kijne, J.W.; Wang, M. Molecular cloning and characterization of an inorganic pyrophosphatase from barley (1998), Plant Mol. Biol., 37, 131-140.
[Jiang 1997] Jiang, S.S.; Fan, L.L.; Yang, S.J.; Kuo, S.Y.; Pan, R.L. Purification and characterization of thylakoid membrane-bound inorganic pyrophosphatase from Spinacia oleracea L. (1997), Arch. Biochem. Biophys., 346, 105-112.
[Hiraishi 1997] Hiraishi, H.; Ohmagari, T.; Otsuka, Y.; Yokoi, F.; Kumon, A. Purification and characterization of hepatic inorganic pyrophosphatase hydrolysing imidodiphosphate (1997), Arch. Biochem. Biophys., 341, 153-159.
[Volk 1995] Volk, S.E.; Dudarenkov, V.Y.; Käpylä, J.; Kasho, V.N.; Voloshina, O. A.; Salminen, T.; Goldman, A.; Lahti, R.; Baykov, A.A.; Cooperman, B.S. Effect of E20D substitution in the active site of Escherichia coli inorganic pyrophosphatase in its quaternary structure and catalytic properties (1995), Biochemistry, 35, 4662-4669.
[Pwee 1995] Pwee, K.H.; Ho, K.K. Identification and characterization of two isoforms of soluble alkaline inorganic pyrophosphatase from sugar cane leaves (1995), Plant Physiol. Biochem., 33, 39-46.
[Mortain-Bertrand 1992] Mortain-Bertrand, A.; Uteau, F.; Enault, N.; d¦Harlingue, A.; Schaeffer, J.; Lamant, A. Characterization of alkaline inorganic pyrophosphatase from Capsicum annuum chromoplasts (1992), Plant Physiol. Biochem., 30, 779-788.
[Dubnova 1992] Dubnova, E.B.; Baykov, A.A. Catalytic properties of the inorganic pyrophosphatase in rat liver mitochondria (1992), Arch. Biochem. Biophys., 292, 16-19.
[Zyryanov 2002] Zyryanov, A.B.; Shestakov, A.S.; Lahti, R.; Baykov, A.A. Mechanism by which metal cofactors control substrate specificity in pyrophosphatase (2002), Biochem. J., 367, 901-906.
[Hyytiae 2001] Hyytiae, T.; Halonen, P.; Salminen, A.; Goldman, A.; Lahti, R.; Cooperman, B.S. Ligand binding sites in Escherichia coli inorganic pyrophosphatase: Effects of active site mutations (2001), Biochemistry, 40, 4645-4653.
[Vainonen 2003] Vainonen, Y.P.; Vorobyeva, N.N.; Kurilova, S.A.; Nazarova, T.I.; Rodina, E.V.; Avaeva, S.M. Active dimeric form of inorganic pyrophosphatase from Escherichia coli (2003), Biochemistry, 68, 1195-1199.
[Gomez-Garcia 2006] Gomez-Garcia, M.R.; Losada, M.; Serrano, A. A novel subfamily of monomeric inorganic pyrophosphatases in photosynthetic eukaryotes (2006), Biochem. J., 395, 211-221.
[Vainonen 2005] Vainonen, J.P.; Vorobyeva, N.N.; Rodina, E.V.; Nazarova, T.I.; Kurilova, S.A.; Skoblov, J.S.; Avaeva, S.M. Metal-free PPi activates hydrolysis of MgPPi by an Escherichia coli inorganic pyrophosphatase (2005), Biochemistry (Moscow), 70, 69-78.
[Van 2005] Van, R.C.; Pan, Y.J.; Hsu, S.H.; Huang, Y.T.; Hsiao, Y.Y.; Pan, R.L. Role of transmembrane segment 5 of the plant vacuolar H+-pyrophosphatase (2005), Biochim. Biophys. Acta, 1709, 84-94.
[Ilias 2006] Ilias, M.; Young, T.W. Streptococcus gordonii soluble inorganic pyrophosphatase: An important role for the interdomain region in enzyme activity (2006), Biochim. Biophys. Acta, 1764, 1299-1306.
[Curbo 2006] Curbo, S.; Lagier-Tourenne, C.; Carrozzo, R.; Palenzuela, L.; Lucioli, S.; Hirano, M.; Santorelli, F.; Arenas, J.; Karlsson, A.; Johansson, M. Human mitochondrial pyrophosphatase: cDNA cloning and analysis of the gene in patients with mtDNA depletion syndromes (2006), Genomics, 87, 410-416.
[Islam 2005] Islam, M.K.; Miyoshi, T.; Yamada, M.; Tsuji, N. Pyrophosphatase of the roundworm Ascaris suum plays an essential role in the worms molting and development (2005), Infect. Immun., 73, 1995-2004.
[Venter 2006] Venter, M.; Groenewald, J.H.; Botha, F.C. Sequence analysis and transcriptional profiling of two vacuolar H(+)-pyrophosphatase isoforms in Vitis vinifera (2006), J. Plant Res., 119, 469-478.
[Lee 2005] Lee, J.W.; Lee, D.S.; Bhoo, S.H.; Jeon, J.S.; Lee, Y.H.; Hahn, T.R. Transgenic Arabidopsis plants expressing Escherichia coli pyrophosphatase display both altered carbon partitioning in their source leaves and reduced photosynthetic activity (2005), Plant Cell Rep., 24, 374-382.
[Ohnishi 2006] Ohnishi, M.; Mimura, T.; Tsujimura, T.; Mitsuhashi, N.; Washitani-Nemoto, S.; Maeshima, M.; Martinoia, E. Inorganic phosphate uptake in intact vacuoles isolated from suspension-cultured cells of Catharanthus roseus (L.) G. Don under varying Pi status (2006), Planta, 225, 711-718.
[Rantanen 2007] Rantanen, M.K.; Lehtioe, L.; Rajagopal, L.; Rubens, C.E.; Goldman, A. Structure of the Streptococcus agalactiae family II inorganic pyrophosphatase at 2.80 A resolution (2007), Acta Crystallogr. Sect. D, 63, 738-743.
[Beknazarov 2007] Beknazarov, B.O.; Valikhanov, M.N. Properties of cotton inorganic pyrophosphatase (2007), Appl. Biochem. Microbiol., 43, 153-158.
[Lee 2007] Lee, M.J.; Huang, H.; Lin, W.; Yang, R.R.; Liu, C.L.; Huang, C.Y. Activation of Helicobacter pylori inorganic pyrophosphatase and the importance of Cys16 in thermostability, enzyme activation and quaternary structure (2007), Arch. Microbiol., 188, 473-482.
[Koike 2006] Koike, E.; Toda, S.; Yokoi, F.; Izuhara, K.; Koike, N.; Itoh, K.; Miyazaki, K.; Sugihara, H. Expression of new human inorganic pyrophosphatase in thyroid diseases: its intimate association with hyperthyroidism (2006), Biochem. Biophys. Res. Commun., 341, 691-696.
[Oksanen 2007] Oksanen, E.; Ahonen, A.K.; Tuominen, H.; Tuominen, V.; Lahti, R.; Goldman, A.; Heikinheimo, P. A complete structural description of the catalytic cycle of yeast pyrophosphatase (2007), Biochemistry, 46, 1228-1239.
[Rodina 2007a] Rodina, E.V.; Vorobyeva, N.N.; Kurilova, S.A.; Sitnik, T.S.; Nazarova, T.I. ATP as effector of inorganic pyrophosphatase of Escherichia coli. The role of residue Lys112 in binding effectors (2007), Biochemistry (Moscow), 72, 100-108.
[Sitnik 2007] Sitnik, T.S.; Avaeva, S.M. Binding of substrate at the effector site of pyrophosphatase increases the rate of its hydrolysis at the active site (2007), Biochemistry (Moscow), 72, 68-76.
[Panda 2007a] Panda, H.; Pandey, R.S.; Debata, P.R.; Supakar, P.C. Age-dependent differential expression and activity of rat liver cytosolic inorganic pyrophosphatase gene (2007), Biogerontology, 8, 517-525.
[Ko 2007] Ko, K.M.; Lee, W.; Yu, J.R.; Ahnn, J. PYP-1, inorganic pyrophosphatase, is required for larval development and intestinal function in C. elegans (2007), FEBS Lett., 581, 5445-5453.
[Panda 2007b] Panda, H.; Pandey, R.S.; Debata, P.R.; Supakar, P.C. Cloning, expression, and functional analysis of rat liver cytosolic inorganic pyrophosphatase gene and characterization of its functional promoter (2007), Gene Expr., 14, 13-22.
[Samygina 2007] Samygina, V.R.; Moiseev, V.M.; Rodina, E.V.; Vorobyeva, N.N.; Popov, A.N.; Kurilova, S.A.; Nazarova, T.I.; Avaeva, S.M.; Bartunik, H.D. Reversible inhibition of Escherichia coli inorganic pyrophosphatase by fluoride: trapped catalytic intermediates in cryo-crystallographic studies (2007), J. Mol. Biol., 366, 1305-1317.
[Gao 2008] Gao, R.; Xue, C.; Yuan, L.; Zhang, J.; Li, Z.; Xue, Y.; Feng, H. Purification and characterization of pyrophosphatase from bighead carp (Aristichthys nobilis) (2008), Lebensm. Wiss. Technol., 41, 254-261.
[de Graaf 2006] de Graaf, B.H.; Rudd, J.J.; Wheeler, M.J.; Perry, R.M.; Bell, E.M.; Osman, K.; Franklin, F.C.; Franklin-Tong, V.E. Self-incompatibility in Papaver targets soluble inorganic pyrophosphatases in pollen (2006), Nature, 444, 490-493.
[Navarro-De la Sancha 2007] Navarro-De la Sancha, E.; Coello-Coutino, M.P.; Valencia-Turcotte, L.G.; Hernandez-Dominguez, E.E.; Trejo-Yepes, G.; Rodriguez-Sotres, R. Characterization of two soluble inorganic pyrophosphatases from Arabidopsis thaliana (2007), Plant Sci., 172, 796-807.
[Beknazarov 2006] Beknazarov, B.O.; Valikhanov, M.N. Some characteristics of cotton pyrophosphatase activation by magnesium (2006), Russ. J. Plant Physiol., 53, 48-53.
[Huang 2011] Huang, H.; Patskovsky, Y.; Toro, R.; Farelli, J.D.; Pandya, C.; Almo, S.C.; Allen, K.N.; Dunaway-Mariano, D. Divergence of structure and function in the haloacid dehalogenase enzyme superfamily: Bacteroides thetaiotaomicron BT2127 is an inorganic pyrophosphatase (2011), Biochemistry, 50, 8937-8949.
[May 2011] May, A.; Berger, S.; Hertel, T.; Koeck, M. The Arabidopsis thaliana phosphate starvation responsive gene AtPPsPase1 encodes a novel type of inorganic pyrophosphatase (2011), Biochim. Biophys. Acta, 1810, 178-185.
[Dong 2011] Dong, Q.L.; Liu, D.D.; An, X.H.; Hu, D.G.; Yao, Y.X.; Hao, Y.J. MdVHP1 encodes an apple vacuolar H(+)-PPase and enhances stress tolerance in transgenic apple callus and tomato (2011), J. Plant Physiol., 168, 2124-2133.
[Zhang 2011] Zhang, J.; Li, J.; Wang, X.; Chen, J. OVP1, a vacuolar H+-translocating inorganic pyrophosphatase (V-PPase), overexpression improved rice cold tolerance (2011), Plant Physiol. Biochem., 49, 33-38.
[Hernandez-Domiguez 2012] Hernandez-Domiguez, E.E.; Valencia-Turcotte, L.G.; Rodriguez-Sotres, R. Changes in expression of soluble inorganic pyrophosphatases of Phaseolus vulgaris under phosphate starvation (2012), Plant Sci., 187, 39-48.
[Manabe 2011] Manabe, F.; Shoun, H.; Wakagi, T. Conserved residues in membrane-bound acid pyrophosphatase from Sulfolobus tokodaii, a thermoacidophilic archaeon (2011), Extremophiles, 15, 359-364.
[Kharbhih 2014] Kharbhih, W.J.; Sharma, R. Age-dependent increased expression and activity of inorganic pyrophosphatase in the liver of male mice and its further enhancement with short- and long-term dietary restriction (2014), Biogerontology, 15, 81-86.
[Tezuka 2015] Tezuka, Y.; Herai, N.; Inomata, Y.; Kagami, K.; Yamauchi, J.; Nishigori, H.; Sanbe, A. Upregulation of inorganic pyrophosphatase 1 as a JNK phosphatase in hypothyroid embryonic chick cerebellum (2015), Life Sci., 128, 94-100.
[Galizzi 2013] Galizzi, M.; Bustamante, J.M.; Fang, J.; Miranda, K.; Soares Medeiros, L.C.; Tarleton, R.L.; Docampo, R. Evidence for the role of vacuolar soluble pyrophosphatase and inorganic polyphosphate in Trypanosoma cruzi persistence (2013), Mol. Microbiol., 90, 699-715.
[Mishra 2015] Mishra, D.R.; Chaudhary, S.; Krishna, B.M.; Mishra, S.K. Identification of critical elements for regulation of inorganic pyrophosphatase (PPA1) in MCF7 breast cancer cells (2015), PLoS ONE, 10, e0124864.
[Yi 2012] Yi, Y.J.; Sutovsky, M.; Kennedy, C.; Sutovsky, P. Identification of the inorganic pyrophosphate metabolizing, ATP substituting pathway in mammalian spermatozoa (2012), PLoS ONE, 7, e34524.
[Belogurov 2005] Belogurov, G.; Malinen, A.; Turkina, M.; Jalonen, U.; Rytkönen, K.; Baykov, A.; Lahti, R. Membrane-bound pyrophosphatase of Thermotoga maritima requires sodium for activity (2005), Biochemistry, 44, 2088-2096 .
[Zhang 2003] Zhang, J.; Zhang, Y.; Inouye, M. Thermotoga maritima MazG protein has both nucleoside triphosphate pyrophosphohydrolase and pyrophosphatase activities (2003), J. Biol. Chem., 278, 21408-21414 .
[Mirra 2019] Mirra, B.; Carvalho, K.; Curitiba, B.; Ribeiro, L.; Moraes, J.; da Silva, J.R.; Costa, E.P.; da Fonseca, R.N.; Campos, E. Inorganic pyrophosphatase from the red flour beetle (Tribolium castaneum) modulates mitochondrial polyphosphate metabolism (2019), Arch. Insect Biochem. Physiol., 102, e21606 .
[Anashkin 2016] Anashkin, V.A.; Salminen, A.; Vorobjeva, N.N.; Lahti, R.; Baykov, A.A. An asparagine residue mediates intramolecular communication in nucleotide-regulated pyrophosphatase (2016), Biochem. J., 473, 2097-2107 .
[Grzechowiak 2019] Grzechowiak, M.; Ruszkowski, M.; Sliwiak, J.; Szpotkowski, K.; Sikorski, M.; Jaskolski, M. Crystal structures of plant inorganic pyrophosphatase, an enzyme with a moonlighting autoproteolytic activity (2019), Biochem. J., 476, 2297-2319 .
[Baykov 2017] Baykov, A.A.; Anashkin, V.A.; Salminen, A.; Lahti, R. Inorganic pyrophosphatases of family II - two decades after their discovery (2017), FEBS Lett., 591, 3225-3234 .
[Pratt 2015] Pratt, A.C.; Dewage, S.W.; Pang, A.H.; Biswas, T.; Barnard-Britson, S.; Cisneros, G.A.; Tsodikov, O.V. Structural and computational dissection of the catalytic mechanism of the inorganic pyrophosphatase from Mycobacterium tuberculosis (2015), J. Struct. Biol., 192, 76-87 .
[Hu 2019] Hu, S.; Zhu, L.; Lam, C.W.; Guo, L.; Lin, Z.; Qiu, B.; Wong, K.Y.; Chen, G.; Liu, Z. Fluorometric determination of the activity of inorganic pyrophosphatase and its inhibitors by exploiting the peroxidase mimicking properties of a two-dimensional metal organic framework (2019), Mikrochim. Acta, 186, 190 .
[Li 2018] Li, W.; Meng, D.; Gu, Z.; Yang, Q.; Yuan, H.; Li, Y.; Chen, Q.; Yu, J.; Liu, C.; Li, T. Apple S-RNase triggers inhibition of tRNA aminoacylation by interacting with a soluble inorganic pyrophosphatase in growing self-pollen tubes invitro (2018), New Phytol., 218, 579-593 .
[Asaoka 2019] Asaoka, M.; Inoue, S.I.; Gunji, S.; Kinoshita, T.; Maeshima, M.; Tsukaya, H.; Ferjani, A. Excess pyrophosphate within guard cells delays stomatal closure (2019), Plant Cell Physiol., 60, 875-887 .
[He 2017] He, R.; Yu, G.; Han, X.; Han, J.; Li, W.; Wang, B.; Huang, S.; Cheng, X. ThPP1 gene, encodes an inorganic pyrophosphatase in Thellungiella halophila, enhanced the tolerance of the transgenic rice to alkali stress (2017), Plant Cell Rep., 36, 1929-1942 .
[Jamwal 2017] Jamwal, A.; Yogavel, M.; Abdin, M.Z.; Jain, S.K.; Sharma, A. Structural and biochemical characterization of apicomplexan inorganic pyrophosphatases (2017), Sci. Rep., 7, 5255 .